Acetone
Danio rerio, Comparative Toxicogenomics Database, MeSH D000096

Effects on cell and tissue processes:
- [prothioconazole affects regulation of lipid metabolic process] which results in increased abundance of Acetone, in Embryo, Nonmammalian (PMID 31574395)
